MNXR113109: 1,5-anhydro-D-fructose hydro-lyase (microthecin-forming)

Reaction: 1,5-anhydro-D-fructose (MNXM1060) = microthecin (MNXM2837) + H2O (WATER)
Mass and charge balanced.
EC numbers: 4.2.1.110 (aldos-2-ulose dehydratase)

The same reaction in each source database:
- KEGG R09696 (1,5-anhydro-D-fructose hydro-lyase (microthecin-forming)): 1,5-Anhydro-D-fructose <=> 2-Hydroxy-2-(hydroxymethyl)-2H-pyran-3(6H)-one + H2O
- MetaCyc RXN-14306: 1,5-anhydro-D-fructose = microthecin + H2O
- Rhea 12100: 1,5-anhydro-D-fructose = microthecin + H2O
- ModelSEED rxn16542 (1,5-anhydro-D-fructose hydro-lyase (microthecin-forming); R09696): 1,5-Anhydro-D-fructose = H2O + 2-Hydroxy-2-(hydroxymethyl)-2H-pyran-3(6H)-one
